RHEA:16737: toluene dioxygenase

Enzyme classification: EC 1.14.12.11, toluene dioxygenase
Equation: toluene + NADH + O2 + H(+) = (1S,2R)-3-methylcyclohexa-3,5-diene-1,2-diol + NAD(+)
Left side:
- toluene: CHEBI:17578; formula C7H8, charge 0; SMILES Cc1ccccc1
- NADH [NADH(2−)]: CHEBI:57945; formula C21H27N7O14P2, charge -2; SMILES NC(=O)C1=CN([C@@H]2O[C@H](COP(=O)([O-])OP(=O)([O-])OC[C@H]3O[C@@H](n4cnc5c(N)ncnc54)[C@H](O)[C@@H]3O)[C@@H](O)[C@H]2O)C=CC1
- O2 [dioxygen]: CHEBI:15379; formula O2, charge 0; SMILES O=O
- H(+) [hydron]: CHEBI:15378; formula H, charge 1; SMILES [H+]
Right side:
- (1S,2R)-3-methylcyclohexa-3,5-diene-1,2-diol: CHEBI:15565; formula C7H10O2, charge 0; SMILES CC1=CC=C[C@H](O)[C@@H]1O
- NAD(+) [NAD(1−)]: CHEBI:57540; formula C21H26N7O14P2, charge -1; SMILES NC(=O)c1ccc[n+]([C@@H]2O[C@H](COP(=O)([O-])OP(=O)([O-])OC[C@H]3O[C@@H](n4cnc5c(N)ncnc54)[C@H](O)[C@@H]3O)[C@@H](O)[C@H]2O)c1
Reaction SMILES (left to right): CC1=CC=CC=C1.NC(=O)C1=CN([C@@H]2O[C@H](COP(=O)([O-])OP(=O)([O-])OC[C@H]3O[C@@H](N4C=NC5=C4N=CN=C5N)[C@H](O)[C@@H]3O)[C@@H](O)[C@H]2O)C=CC1.O=O.[H+]>>CC1=CC=C[C@H](O)[C@@H]1O.NC(=O)C1=CC=C[N+]([C@@H]2O[C@H](COP(=O)([O-])OP(=O)([O-])OC[C@H]3O[C@@H](N4C=NC5=C4N=CN=C5N)[C@H](O)[C@@H]3O)[C@@H](O)[C@H]2O)=C1
Status: approved, chemically balanced.
Gene Ontology function: GO:0018624 toluene dioxygenase activity
Cross-references: MetaCyc TOLUENE-DIOXYGENASE-RXN; KEGG R03559

Enzymes curated in Swiss-Prot (4 proteins, 2 organisms):
- Pseudomonas putida (Arthrobacter siderocapsulatus): bnzA, Benzene 1,2-dioxygenase subunit alpha (P0C618); bnzB, Benzene 1,2-dioxygenase subunit beta (P0C619)
- Pseudomonas putida (strain ATCC 700007 / DSM 6899 / JCM 31910 / BCRC 17059 / LMG 24140 / F1): bnzB, Benzene 1,2-dioxygenase subunit beta (A5W4F1); bnzA, Benzene 1,2-dioxygenase subunit alpha (A5W4F2)

Literature: PMID:19153463
